Curated chemical-gene interactions, Comparative Toxicogenomics Database
Organism: Homo sapiens

Effects on cell and tissue processes:
- the compound results in increased negative regulation of cell population proliferation, in Brain, Cell Line, Tumor (PMID 36874201)

Compound: methyl orange (MeSH C100258)
